Caption: Disruption of lipid rafts by methyl-β-cyclodextrin, a cholesterol chelator, abolishes acute shear stress-induced endocytosis of Ab62/NC and Ab37/NC. Blockage of RhoA/ROCK signaling pathway by Y-27632 selectively inhibits shear-stress-stimulated endocytosis of Ab62/NC. Inhibition of Src family kinases (SFKs) by PP2 specifically blocks flow-stimulated endocytosis of Ab37/NC.
Paper: Flow shear stress differentially regulates endothelial uptake of nanocarriers targeted to distinct epitopes of PECAM-1. Jingyan Han, et al. J Control Release. ;210:39-47. PMC4793278, F8
Pathway figure: Flow shear stress differentially regulates endothelial uptake of nanocarriers targeted to distinct epitopes of PECAM-1
